L-rhamnose degradation in Escherichia coli O139:H28 (strain E24377A / ETEC)

Class: Carbohydrate degradation

Sub-pathway: glycerone phosphate from L-rhamnose
Step 1 of 3: L-rhamnose isomerase, gene rhaA (EcE24377A_4434), UniProt A7ZUB4, EC 5.3.1.14
  L-rhamnopyranose = L-rhamnulose [RHEA:23160]
  Cofactors: Mn(2+)
  Location: Cytoplasm
  Evidence for the pathway: by sequence model
Step 2 of 3: Rhamnulokinase, gene rhaB (EcE24377A_4435), UniProt A7ZUB5, EC 2.7.1.5
  L-rhamnulose + ATP = L-rhamnulose 1-phosphate + ADP + H(+) [RHEA:20117]
  Cofactors: Mg(2+)
  Evidence for the pathway: by sequence model
Step 3 of 3: Rhamnulose-1-phosphate aldolase, gene rhaD (EcE24377A_4433), UniProt A7ZUB3, EC 4.1.2.19
  L-rhamnulose 1-phosphate = (S)-lactaldehyde + dihydroxyacetone phosphate [RHEA:19689]
  Cofactors: Zn(2+)
  Location: Cytoplasm
  Evidence for the pathway: by sequence model
